# Y73B6BL.4, Protein Y73B6BL.4 (Caenorhabditis elegans)

Lipid-related gene in the LIPID MAPS Proteome Database (LMP008218). Gene ID 177396. UniProt Q8MXR3.

Synonyms: CELE_Y73B6BL.4
Similarity: Contains patatin domain.
GO process: lipid metabolic process (IEA)
Domains: Acyl transferase/acyl hydrolase/lysophospholipase; Patatin/Phospholipase A2-related